DLG4
Type: protein
Organism: Homo sapiens
Identifier: P78352
Protein name: MAGUK scaffold protein DLG4

Targets:
- DLG4 up-regulates Postsynaptic density assembly (phenotype) (indirect). PMID 17243894
- DLG4 up-regulates Synaptic_plasticity (phenotype) (indirect). PMID 19075115
- DLG4 up-regulates the activity of LRFN1 by binding. PMID 21736948
- DLG4 up-regulates the activity of LRFN2 by binding. PMID 21736948
- DLG4 up-regulates the activity of NOS1 by binding. PMID 11052931
- DLG4 up-regulates the quantity of Nax cation channel complex SCN2B-SCN3B variant (complex) by binding. PMID 25961826
- DLG4 up-regulates the quantity of Nax cation channel complex, SCN1B-SCN2B variant (complex) by binding. PMID 25961826
- DLG4 up-regulates the quantity of Nax cation channel complex, SCN1B-SCN4B variant (complex) by binding. PMID 25961826
- DLG4 up-regulates the quantity of Nax cation channel complex, SCN3B-SCN4B variant (complex) by binding. PMID 25961826
- DLG4 up-regulates the activity of TANC1 by binding. PMID 21068316
- DLG4 up-regulates the activity of TANC2 by binding. PMID 21068316
- DLG4 is a component of Scribble_complex_DLG4-LLGL1_variant (complex). PMID 23397623
- DLG4 is a component of Scribble_complex_DLG4-LLGL2_variant (complex). PMID 23397623
- DLG4 up-regulates the activity of DLGAP1 by relocalization. PMID 18923512
- DLG4 up-regulates the activity of GRIN2A by relocalization. PMID 9278515
- DLG4 up-regulates the activity of GRIN2B by relocalization. PMID 9278515